MNXR156943: Exchange reaction of lactone form of nifedipine in portal vein

Reaction: Lactone form of nifedipine [side 1] = Lactone form of nifedipine [side 2]
Mass and charge balanced. Transport between compartments.
Compounds:
- Lactone form of nifedipine (MNXM1093428; biggM:nfdlac)

The same reaction in each source database:
- BiGG EX_nfdlac_e (Exchange reaction of lactone form of nifedipine in portal vein): Lactone form of nifedipine [model boundary] = Lactone form of nifedipine [extracellular]
- BiGG NFDLACtep (Exit of lactone form of nifedipine into portal vein): Lactone form of nifedipine [extracellular] = Lactone form of nifedipine [cytosol]
